Millet seed Drug Metabolism (SMP0128721)

Organism: Homo sapiens
Category: Metabolite Pathway / Metabolic

Compounds and other labels in the diagram
Amino acids; Protein